Melatonin
Gallus gallus, Comparative Toxicogenomics Database, MeSH D008550

Melatonin results in increased expression of mRNA alternative form:
- PENK (PMID 15707874)

Interactions in context:
- [Melatonin co-treated with Thioglycolates] results in increased expression of PENK mRNA alternative form (PMID 15707874)

Effects on cell and tissue processes:
- Melatonin inhibits the reaction [[Ascorbic Acid co-treated with Iron] results in increased response to oxidative stress], in Retina, Cells, Cultured (PMID 9804146)
